Receptor: Olfr166
Organism: Mus musculus

Ligands in cell-cell communication lists:
- Zp3 (Zona pellucida sperm-binding protein 3): listed by NicheNet v1; predicted